Reaction: H2O + L-Glutamate + NADP+ <-> H+ + NADPH + NH3 + 2-Oxoglutarate (SABIO-RK)

Chlamydomonas reinhardtii: glutamate dehydrogenase (NADP+) (EC 1.4.1.4), gdh (Q7XXT3). Source: Purification and properties of three NAD(P)+ isozymes of L-glutamate dehydrogenase of Chlamydomonas reinhardtii (PMID 1540636).
  - NADPH + H+ + NH3 + 2-Oxoglutarate => H2O + NADP+ + L-Glutamate; pH 7.7, 37 °C; Km(NADPH) 0.00027 M, Km(NH3) 0.036 M, concentration(2-Oxoglutarate) 0.012 M, concentration(unknown compound) 0.01 to 0.02 mg/ml, concentration(NADPH) 0.00031 M, concentration(NH3) 0.1 M, Km(2-Oxoglutarate) 0.00154 M
  - H+ + NH3 + 2-Oxoglutarate + NADPH => NADP+ + L-Glutamate + H2O; pH 7.7, 37 °C; concentration(2-Oxoglutarate) 0.012 M, Km(2-Oxoglutarate) 0.00185 M, concentration(unknown compound) 0.01 to 0.02 mg/ml, concentration(NH3) 0.1 M, Km(NH3) 0.053 M, Km(NADPH) 0.00078 M, concentration(NADPH) 0.00031 M
  - NADPH + NH3 + H+ + 2-Oxoglutarate => L-Glutamate + NADP+ + H2O; pH 7.7, 37 °C; concentration(NADPH) 0.00031 M, concentration(2-Oxoglutarate) 0.012 M, concentration(NH3) 0.1 M, Km(NH3) 0.041 M, Km(2-Oxoglutarate) 0.00173 M, Km(NADPH) 0.00046 M, concentration(unknown compound) 0.01 to 0.02 mg/ml
Escherichia coli: glutamate dehydrogenase (NADP+) (EC 1.4.1.4).
  - H2O + NADP+ + L-Glutamate => NH3 + NADPH + H+ + 2-Oxoglutarate; rate law Michaelis-Menten; pH 8, 25 °C; concentration(NADP+) 0 to 7e-05 M, Km(NADP+) 4.2e-05 M, concentration(L-Glutamate) 0.01 M
  - NH3 + H+ + 2-Oxoglutarate + NADPH => NADP+ + H2O + L-Glutamate; rate law Michaelis-Menten; pH 8, 25 °C; concentration(NADPH) 7e-05 M, Km(2-Oxoglutarate) 0.00064 M, concentration(2-Oxoglutarate) 0 to 0.01 M, concentration(NH3) 0.02 M
  - NH3 + 2-Oxoglutarate + H+ + NADPH => H2O + L-Glutamate + NADP+; rate law Michaelis-Menten; pH 8, 25 °C; Km(NH3) 0.0011 M, concentration(NADPH) 7e-05 M, concentration(2-Oxoglutarate) 0.01 M, concentration(NH3) 0 to 0.02 M
  - NH3 + 2-Oxoglutarate + H+ + NADPH => NADP+ + H2O + L-Glutamate; rate law Competitive inhibition; pH 8, 25 °C; concentration(NH3) 0.02 M, concentration(2-Oxoglutarate) 0.01 M, concentration(NADPH) 7e-05 M, Ki(L-Homoserine) 0.025 M
  - NADPH + H+ + NH3 + 2-Oxoglutarate => H2O + NADP+ + L-Glutamate; rate law Competitive inhibition; pH 8, 25 °C; concentration(2-Oxoglutarate) 0.01 M, concentration(NADPH) 7e-05 M, Ki(Glutamine) 0.06 M, concentration(NH3) 0.02 M
Escherichia coli: glutamate dehydrogenase (NADP+) (EC 1.4.1.4), gdhA (P00370). Source: Structure of NADP(+)-dependent glutamate dehydrogenase from Escherichia coli--reflections on the basis of coenzyme specificity in the family of glutamate dehydrogenases (PMID 23879525).
  - NADP+ + H2O + L-Glutamate => 2-Oxoglutarate + H+ + NH3 + NADPH; rate law Negative Hill Cooperativity; recombinant; pH 8; concentration(NADP+) 3e-06 to 0.000439 M, S_half(NADP+) 1.84e-05 ± 8e-07 M, concentration(L-Glutamate) 0.1 M, Hill coefficient(NADP+) 0.89 to 0.94, kcat 37.3 ± 0.5 s^-1, kcat/Km(NADP+) 2.03e+06 M^-1 s^-1
  - L-Glutamate + H2O + NADP+ => NADPH + NH3 + H+ + 2-Oxoglutarate
  - H2O + L-Glutamate + NADP+ => NH3 + 2-Oxoglutarate + H+ + NADPH
  - H2O + L-Glutamate + NADP+ => H+ + 2-Oxoglutarate + NADPH + NH3
  - NADP+ + H2O + L-Glutamate => NH3 + H+ + NADPH + 2-Oxoglutarate
  - L-Glutamate + H2O + NADP+ => 2-Oxoglutarate + NADPH + NH3 + H+
  - H2O + NADP+ + L-Glutamate => 2-Oxoglutarate + NH3 + H+ + NADPH
Escherichia coli: glutamate dehydrogenase (NADP+) (EC 1.4.1.4), gdhA (P00370). Source: Glutamate dehydrogenase from Escherichia coli: purification and properties (PMID 241744).
  - L-Glutamate + NADP+ + H2O => NADPH + H+ + NH3 + 2-Oxoglutarate; rate law Michaelis-Menten; pH 8, 25 °C; concentration(NADP+) 7e-05 M, concentration(L-Glutamate) 0 to 0.01 M, Km(L-Glutamate) 0.0013 M
  - H+ + 2-Oxoglutarate + NH3 + NADPH => NADP+ + H2O + L-Glutamate; rate law Michaelis-Menten; pH 8, 25 °C; concentration(NH3) 0.02 M, concentration(2-Oxoglutarate) 0.01 M, concentration(NADPH) 0 to 7e-05 M, Km(NADPH) 4e-05 M
Pyrobaculum islandicum: glutamate dehydrogenase (NADP+) (EC 1.4.1.4), Q9Y8I4. Source: Enzymological characteristics of the hyperthermostable NAD-dependent glutamate dehydrogenase from the archaeon Pyrobaculum islandicum and effects of denaturants and organic solvents (PMID 9603828).
  - NADP+ + H2O + L-Glutamate => NH3 + H+ + NADPH + 2-Oxoglutarate; pH 9.7, 50 °C; concentration(L-Glutamate) 0.01 M, Km(NADP+) 0.00024 M, Vmax 2.333e-07 katal g^-1, Vmax/Km(NADP+) 0.0009667 katal M^-1 g^-1, concentration(NADP+) 0 to 0.00125 M
  - NADPH + H+ + NH3 + 2-Oxoglutarate => H2O + NADP+ + L-Glutamate; pH 8.7, 50 °C; concentration(2-Oxoglutarate) 0.01 M, concentration(NADPH) 0 to 0.0002 M, Vmax 0.07333 katal M^-1 g^-1, concentration(NH3) 0.2 M, Km(NADPH) 4.5e-06 katal g^-1
Pyrococcus furiosus: glutamate dehydrogenase [NAD(P)+] (EC 1.4.1.3), gdhA (P80319). Source: Characterization of an extremely thermostable glutamate dehydrogenase: a key enzyme in the primary metabolism of the hyperthermophilic archaebacterium, Pyrococcus furiosus (PMID 1576153).
  - NADPH + NH3 + 2-Oxoglutarate + H+ => NADP+ + L-Glutamate + H2O; rate law Michaelis-Menten; pH 7.15, 85 °C; concentration(2-Oxoglutarate) 0 to 0.01 M, concentration(NH3) 0.02 M, Km(2-Oxoglutarate) 0.004 ± 0.0005 M, concentration(NADPH) 0.003 M
  - NH3 + H+ + 2-Oxoglutarate + NADPH => NADP+ + H2O + L-Glutamate; rate law Michaelis-Menten; pH 7.15, 85 °C; concentration(2-Oxoglutarate) 0.01 M, Km(NADPH) 0.00056 ± 4e-05 M, concentration(NH3) 0.02 M, concentration(NADPH) 0 to 0.003 M
  - H+ + 2-Oxoglutarate + NADPH + NH3 => H2O + NADP+ + L-Glutamate; rate law Michaelis-Menten; pH 7.15, 85 °C; concentration(NH3) 0 to 0.02 M, concentration(2-Oxoglutarate) 0.01 M, concentration(NADPH) 0.003 M, Km(NH3) 0.0095 ± 0.0006 M
  - NADP+ + H2O + L-Glutamate => NADPH + 2-Oxoglutarate + NH3 + H+; rate law Michaelis-Menten; pH 7.15, 85 °C; concentration(L-Glutamate) 0 to 0.01 M, Km(L-Glutamate) 0.0016 ± 0.0003 M, Vmax 0.003183 mol s^-1 g^-1, concentration(NADP+) 0.003 M
  - L-Glutamate + NADP+ + H2O => H+ + 2-Oxoglutarate + NH3 + NADPH; rate law Michaelis-Menten; pH 7.15, 85 °C; concentration(L-Glutamate) 0.01 M, Vmax 0.009517 mol s^-1 g^-1, Km(NADP+) 0.00018 ± 4e-05 M, concentration(NADP+) 0 to 0.003 M
Pyrococcus horikoshii: glutamate dehydrogenase [NAD(P)+] (EC 1.4.1.3), gdhA (P0CL73). Source: Heat effect on the structure and activity of the recombinant glutamate dehydrogenase from a hyperthermophilic archaeon Pyrococcus horikoshii (PMID 12590923).
  - H2O + L-Glutamate + NADP+ => NH3 + NADPH + 2-Oxoglutarate + H+; rate law Michaelis-Menten; recombinant; pH 7.6, 90 °C; concentration(NADP+) 0.0001 M, concentration(L-Glutamate) 0.0001 to 0.005 M, Km(L-Glutamate) 0.0006 ± 3.2e-05 M, kcat 121.2 ± 3.63 s^-1
  - NADP+ + L-Glutamate + H2O => H+ + NH3 + 2-Oxoglutarate + NADPH; rate law Michaelis-Menten; recombinant; pH 7.6, 90 °C; Km(NADP+) 2.5e-05 ± 3e-06 M, concentration(L-Glutamate) 0.01 M, kcat 399.6 ± 31.2 s^-1
  - 2-Oxoglutarate + H+ + NADPH + NH3 => NADP+ + L-Glutamate + H2O; rate law Michaelis-Menten; recombinant; pH 7.6, 90 °C; Km(2-Oxoglutarate) 0.00053 ± 1.9e-05 M, kcat 165.3 ± 5.15 s^-1
  - NH3 + 2-Oxoglutarate + H+ + NADPH => H2O + L-Glutamate + NADP+; rate law Michaelis-Menten; recombinant; pH 7.6, 90 °C; kcat 43.8 ± 2.92 s^-1, Km(NH3) 0.00282 ± 0.000188 M
  - NH3 + NADPH + 2-Oxoglutarate + H+ => NADP+ + H2O + L-Glutamate; rate law Michaelis-Menten; recombinant; pH 7.6, 90 °C; Km(NADPH) 3.7e-05 ± 3e-06 M, kcat 387.5 ± 28.87 s^-1
Rattus norvegicus: glutamate dehydrogenase [NAD(P)+] (EC 1.4.1.3). Source: Purification and characterization of glutamate dehydrogenase as another isoprotein binding to the membrane of rough endoplasmic reticulum (PMID 10618641).
  - H2O + NADP+ + L-Glutamate => H+ + NH3 + NADPH + 2-Oxoglutarate; tissue liver; pH 9.5, 22 °C; Km(L-Glutamate) 0.0238 ± 0.0017 M, concentration(L-Glutamate) 0 to 0.025 M, concentration(NADP+) 0.0014 M
  - NADP+ + L-Glutamate + H2O => NH3 + NADPH + 2-Oxoglutarate + H+; tissue liver; pH 9.5, 22 °C; Km(NADP+) 0.000443 ± 1.2e-05 M, concentration(L-Glutamate) 0.025 M, concentration(NADP+) 0 to 0.0014 M
Rattus norvegicus: glutamate dehydrogenase [NAD(P)+] (EC 1.4.1.3), Glud1 (P10860). Source: Purification and characterization of glutamate dehydrogenase as another isoprotein binding to the membrane of rough endoplasmic reticulum (PMID 10618641).
  - L-Glutamate + NADP+ + H2O => H+ + 2-Oxoglutarate + NH3 + NADPH; tissue liver; pH 9.5, 22 °C; concentration(NADP+) 0.0014 M, concentration(L-Glutamate) 0 to 0.025 M, Km(L-Glutamate) 0.0207 ± 0.0026 M
  - NADP+ + H2O + L-Glutamate => 2-Oxoglutarate + NH3 + H+ + NADPH; tissue liver; pH 9.5, 22 °C; Km(NADP+) 0.000637 ± 2.5e-05 M, concentration(NADP+) 0 to 0.0014 M, concentration(L-Glutamate) 0.025 M
Rattus norvegicus: glutamate dehydrogenase [NAD(P)+] (EC 1.4.1.3), Glud1 (P10860). Source: Control of the NADPH supply and GSH recycling for oxidative stress management in hepatoma and liver mitochondria (PMID 30053395).
  - NADP+ + H2O + L-Glutamate => NH3 + H+ + 2-Oxoglutarate + NADPH; tissue AS-30D; cofactor Mg2+
  - NADP+ + L-Glutamate + H2O => NH3 + NADPH + 2-Oxoglutarate + H+; tissue heart; cofactor Mg2+
  - H2O + NADP+ + L-Glutamate => NH3 + H+ + 2-Oxoglutarate + NADPH; tissue liver; cofactor Mg2+; rate law Michaelis-Menten; 37 °C; concentration(Mg2+) 0.0008 M, Km(NADP+) 0.000491 M, concentration(NADP+) 0 to 0.001 M, concentration(L-Glutamate) 0.01 to 0.02 M, concentration(unknown compound) 0.15 to 0.45 mg/ml, Vmax 1.225e-06 ± 4.5e-07 katal g^-1
  - NH3 + H+ + 2-Oxoglutarate + NADPH => L-Glutamate + NADP+ + H2O; tissue AS-30D; cofactor Mg2+; rate law Michaelis-Menten; 37 °C; concentration(unknown compound) 0.2 to 0.4 mg/ml, concentration(Mg2+) 0.0008 M, concentration(NH3) 0.025 to 0.05 M, Km(2-Oxoglutarate) 0.000271 M, concentration(NADPH) 0.00015 M, Vmax 2.65e-06 ± 3.167e-07 katal g^-1, concentration(2-Oxoglutarate) 0.0001 to 0.0009 M
  - H+ + 2-Oxoglutarate + NH3 + NADPH => NADP+ + L-Glutamate + H2O; tissue liver; cofactor Mg2+; rate law Michaelis-Menten; 37 °C; concentration(2-Oxoglutarate) 0.0001 to 0.0009 M, concentration(unknown compound) 0.1 to 0.15 mg/ml, Km(2-Oxoglutarate) 0.000174 M, concentration(NH3) 0.025 to 0.05 M, concentration(NADPH) 0.00015 M, concentration(Mg2+) 0.0008 M, Vmax 9.067e-06 katal g^-1
  - NH3 + NADPH + 2-Oxoglutarate + H+ => NADP+ + H2O + L-Glutamate; tissue AS-30D; cofactor Mg2+; rate law Michaelis-Menten; 37 °C; concentration(Mg2+) 0.0008 M, concentration(2-Oxoglutarate) 0.00094 M, Km(NADPH) 3.2e-05 M, concentration(unknown compound) 0.2 to 0.4 mg/ml, concentration(NADPH) 1e-05 to 0.00012 M, concentration(NH3) 0.025 to 0.05 M
  - H+ + NADPH + NH3 + 2-Oxoglutarate => NADP+ + H2O + L-Glutamate; tissue liver; cofactor Mg2+; rate law Michaelis-Menten; 37 °C; concentration(NH3) 0.025 to 0.05 M, Km(NADPH) 2.9e-05 M, concentration(Mg2+) 0.0008 M, concentration(2-Oxoglutarate) 0.00094 M, concentration(unknown compound) 0.1 to 0.15 mg/ml, concentration(NADPH) 1e-05 to 0.00012 M
  - NH3 + 2-Oxoglutarate + H+ + NADPH => H2O + L-Glutamate + NADP+; tissue AS-30D; cofactor Mg2+; rate law Hill Cooperativity; 37 °C; concentration(NADPH) 0.00015 M, concentration(Mg2+) 0.0008 M, concentration(unknown compound) 0.2 to 0.4 mg/ml, Hill coefficient(NH3) 3 ± 0.4, S_half(NH3) 0.0236 ± 0.008 M, concentration(NH3) 0.005 to 0.05 M, concentration(2-Oxoglutarate) 0.00094 M
  - NH3 + H+ + NADPH + 2-Oxoglutarate => H2O + NADP+ + L-Glutamate; tissue liver; cofactor Mg2+; rate law Hill Cooperativity; 37 °C; concentration(NH3) 0.005 to 0.05 M, concentration(unknown compound) 0.1 to 0.15 mg/ml, concentration(Mg2+) 0.0008 M, concentration(NADPH) 0.00015 M, Hill coefficient(NH3) 2.28, concentration(2-Oxoglutarate) 0.00094 M, S_half(NH3) 0.0229 M
  - H2O + NADP+ + L-Glutamate => NH3 + 2-Oxoglutarate + H+ + NADPH; tissue liver; cofactor Mg2+; rate law Michaelis-Menten; 37 °C; concentration(NADP+) 0.001 M, concentration(unknown compound) 0.15 to 0.45 mg/ml, concentration(Mg2+) 0.0008 M, Km(L-Glutamate) 0.0052 M, concentration(L-Glutamate) 0 to 0.02 M, Vmax 1.225e-06 ± 4.5e-07 katal g^-1
Salmonella typhimurium: glutamate dehydrogenase (NADP+) (EC 1.4.1.4), gdhA (P15111). Source: Importance of lysine-286 at the NADP site of glutamate dehydrogenase from Salmonella typhimurium (PMID 1510967).
  - NADPH + 2-Oxoglutarate + H+ + NH3 => L-Glutamate + NADP+ + H2O; rate law Michaelis-Menten; recombinant; pH 8, 25 °C; kcat 190 s^-1, concentration(unknown compound) 0.0005 mg/ml, concentration(2-Oxoglutarate) 0.0001 to 0.002 M, concentration(NH3) 0.05 M, Km(2-Oxoglutarate) 0.00027 M, concentration(NADPH) 0.0001 M
  - H+ + NH3 + NADPH + 2-Oxoglutarate => NADP+ + H2O + L-Glutamate
  - NH3 + NADPH + H+ + 2-Oxoglutarate => H2O + L-Glutamate + NADP+
  - 2-Oxoglutarate + NH3 + NADPH + H+ => NADP+ + H2O + L-Glutamate
  - 2-Oxoglutarate + H+ + NADPH + NH3 => NADP+ + L-Glutamate + H2O
  - NH3 + 2-Oxoglutarate + NADPH + H+ => NADP+ + L-Glutamate + H2O
  - NH3 + 2-Oxoglutarate + NADPH + H+ => H2O + NADP+ + L-Glutamate
  - NH3 + 2-Oxoglutarate + H+ + NADPH => L-Glutamate + H2O + NADP+; rate law Michaelis-Menten; recombinant; pH 8, 25 °C; kcat 190 s^-1, concentration(NADPH) 0.002 M, concentration(NH3) 0.002 to 0.05 M, Km(NH3) 0.0036 M, concentration(2-Oxoglutarate) 0.005 M, concentration(unknown compound) 0.0005 mg/ml
  - 2-Oxoglutarate + H+ + NADPH + NH3 => H2O + NADP+ + L-Glutamate; rate law Michaelis-Menten; recombinant; pH 8, 25 °C; kcat 190 s^-1, concentration(NADPH) 2e-06 to 0.0001 M, kcat/Km(NADPH) 2e+07 M^-1 s^-1, concentration(unknown compound) 0.0005 mg/ml, concentration(NH3) 0.05 M, Km(NADPH) 9.8e-06 M, concentration(2-Oxoglutarate) 0.005 M
  - NADPH + NH3 + 2-Oxoglutarate + H+ => NADP+ + L-Glutamate + H2O
  - 2-Oxoglutarate + H+ + NH3 + NADPH => H2O + L-Glutamate + NADP+
  - 2-Oxoglutarate + NH3 + H+ + NADPH => NADP+ + L-Glutamate + H2O
  - NADPH + 2-Oxoglutarate + NH3 + H+ => H2O + L-Glutamate + NADP+; rate law Michaelis-Menten; recombinant; pH 6.72, 25 °C; Km(NADPH) 6.5e-06 M, concentration(2-Oxoglutarate) 0.005 M, concentration(NH3) 0.05 M
  - H+ + NADPH + 2-Oxoglutarate + NH3 => NADP+ + L-Glutamate + H2O; rate law Michaelis-Menten; recombinant; pH 7.4, 25 °C; concentration(NH3) 0.05 M, concentration(2-Oxoglutarate) 0.005 M, Km(NADPH) 6.7e-06 M
  - NH3 + NADPH + 2-Oxoglutarate + H+ => NADP+ + L-Glutamate + H2O; rate law Michaelis-Menten; recombinant; pH 8.1, 25 °C; concentration(NH3) 0.05 M, concentration(2-Oxoglutarate) 0.005 M, Km(NADPH) 1.08e-05 M
  - 2-Oxoglutarate + NH3 + NADPH + H+ => L-Glutamate + NADP+ + H2O
  - NH3 + 2-Oxoglutarate + H+ + NADPH => L-Glutamate + H2O + NADP+
  - NADPH + NH3 + H+ + 2-Oxoglutarate => H2O + L-Glutamate + NADP+
  - NH3 + 2-Oxoglutarate + H+ + NADPH => H2O + L-Glutamate + NADP+
  - H+ + NADPH + 2-Oxoglutarate + NH3 => NADP+ + H2O + L-Glutamate
  - H+ + NH3 + NADPH + 2-Oxoglutarate => H2O + NADP+ + L-Glutamate
  - NH3 + 2-Oxoglutarate + H+ + NADPH => NADP+ + H2O + L-Glutamate
  - NH3 + H+ + NADPH + 2-Oxoglutarate => H2O + NADP+ + L-Glutamate
  - NADPH + H+ + NH3 + 2-Oxoglutarate => NADP+ + H2O + L-Glutamate
  - NADPH + 2-Oxoglutarate + NH3 + H+ => NADP+ + H2O + L-Glutamate
  - NADPH + H+ + NH3 + 2-Oxoglutarate => H2O + L-Glutamate + NADP+
  - NADPH + H+ + 2-Oxoglutarate + NH3 => NADP+ + H2O + L-Glutamate
  - NH3 + NADPH + H+ + 2-Oxoglutarate => L-Glutamate + H2O + NADP+
  - NADPH + H+ + 2-Oxoglutarate + NH3 => H2O + NADP+ + L-Glutamate
  - 2-Oxoglutarate + H+ + NADPH + NH3 => H2O + NADP+ + L-Glutamate
  - 2-Oxoglutarate + H+ + NADPH + NH3 => L-Glutamate + NADP+ + H2O
  - H+ + NADPH + 2-Oxoglutarate + NH3 => L-Glutamate + NADP+ + H2O
  - NH3 + H+ + 2-Oxoglutarate + NADPH => H2O + L-Glutamate + NADP+
  - NH3 + 2-Oxoglutarate + H+ + NADPH => L-Glutamate + NADP+ + H2O
Squalus acanthias: glutamate dehydrogenase [NAD(P)+] (EC 1.4.1.3). Source: Purification and kinetic charateristics of dogfish liver glutamate dehydrogenase (PMID 4381532).
  - NADP+ + L-Glutamate + H2O => NH3 + H+ + NADPH + 2-Oxoglutarate; tissue liver; pH 8, 22 °C; Km(NADP+) 8e-05 M, Km(NH3) 0.08 M, Km(2-Oxoglutarate) 0.0045 M, concentration(L-Glutamate) 0.1 to 0.3 M, Km(L-Glutamate) 0.084 M, unknown 2.5, concentration(NH3) 0.1 to 0.2 M, unknown 175, concentration(2-Oxoglutarate) 0.0015 to 0.005 M, Vmax 0.001167 M s^-1 g^-1, Km(NADPH) 0.0004 M
Sulfolobus solfataricus: glutamate dehydrogenase [NAD(P)+] (EC 1.4.1.3), gdhA-2 (P80053). Source: Purification and properties of an extreme thermostable glutamate dehydrogenase from the archaebacterium Sulfolobus solfataricus (PMID 1899341).
  - H+ + NH3 + NADPH + 2-Oxoglutarate => H2O + NADP+ + L-Glutamate; rate law Michaelis-Menten; pH 7.6, 70 °C; concentration(NADPH) 0.0002 M, concentration(2-Oxoglutarate) 0 to 0.007 M, Km(2-Oxoglutarate) 0.0002 M, concentration(NH3) 0.1 M, Vmax 0.006667 M s^-1 g^-1
  - 2-Oxoglutarate + H+ + NH3 + NADPH => NADP+ + H2O + L-Glutamate; rate law Michaelis-Menten; pH 7.6, 70 °C; concentration(NH3) 0.1 M, concentration(NADPH) 0 to 0.0002 M, concentration(2-Oxoglutarate) 0.007 M, Km(NADPH) 1e-05 M
  - L-Glutamate + NADP+ + H2O => NADPH + 2-Oxoglutarate + H+ + NH3; rate law Michaelis-Menten; pH 7.6, 70 °C; concentration(L-Glutamate) 0 to 0.007 M, Km(L-Glutamate) 0.0011 M, concentration(NADP+) 0.0002 M
  - NADP+ + H2O + L-Glutamate => H+ + NADPH + NH3 + 2-Oxoglutarate; rate law Michaelis-Menten; pH 7.6, 70 °C; concentration(L-Glutamate) 0.007 M, concentration(NADP+) 0 to 0.0002 M, Km(NADP+) 2.5e-05 M
Thermococcus kodakaraensis: glutamate dehydrogenase [NAD(P)+] (EC 1.4.1.3), gdhA (O59650). Source: Sequence analysis of glutamate dehydrogenase (GDH) from the hyperthermophilic archaeon Pyrococcus sp. KOD1 and comparison of the enzymatic characteristics of native and recombinant GDHs (PMID 9520268).
  - NH3 + NADPH + H+ + 2-Oxoglutarate => H2O + NADP+ + L-Glutamate; rate law Michaelis-Menten; pH 7.6, 70 °C; concentration(NADPH) 0.0001 M, kcat/Km(NH3) 4.833e+04 M^-1 s^-1, Km(NH3) 0.0013 M, concentration(NH3) 0.0002 to 0.005 M, kcat 63.33 s^-1, concentration(2-Oxoglutarate) 0.0008 M
  - NADPH + H+ + NH3 + 2-Oxoglutarate => H2O + L-Glutamate + NADP+; rate law Michaelis-Menten; pH 7.6, 70 °C; Km(NH3) 0.013 M, concentration(NH3) 0.01 to 0.2 M, kcat 168.3 s^-1, kcat/Km(NH3) 1.333e+04 M^-1 s^-1, concentration(2-Oxoglutarate) 0.0008 M, concentration(NADPH) 0.0001 M
  - H2O + L-Glutamate + NADP+ => NADPH + NH3 + 2-Oxoglutarate + H+; rate law Michaelis-Menten; pH 7.6, 80 °C; Km(L-Glutamate) 0.00032 M, concentration(NADP+) 0.0002 M, kcat/Km(L-Glutamate) 1.25e+05 M^-1 s^-1, concentration(L-Glutamate) 5e-05 to 0.001 M, kcat 40 s^-1
  - H2O + NADP+ + L-Glutamate => H+ + NH3 + NADPH + 2-Oxoglutarate; rate law Michaelis-Menten; pH 7.6, 80 °C; Km(L-Glutamate) 0.0055 M, concentration(NADP+) 0.0002 M, concentration(L-Glutamate) 0.001 to 0.01 M, kcat/Km(L-Glutamate) 3e+04 M^-1 s^-1, kcat 161.7 s^-1
  - H+ + NADPH + 2-Oxoglutarate + NH3 => NADP+ + H2O + L-Glutamate; rate law Michaelis-Menten; pH 7.6, 70 °C; kcat 195 s^-1, concentration(NADPH) 0.0001 M, concentration(NH3) 0.05 M, concentration(2-Oxoglutarate) 0.0003 to 0.004 M, Km(2-Oxoglutarate) 0.00025 M, kcat/Km(2-Oxoglutarate) 7.833e+05 M^-1 s^-1
  - H+ + NH3 + NADPH + 2-Oxoglutarate => H2O + L-Glutamate + NADP+; rate law Michaelis-Menten; pH 7.6, 70 °C; Km(NADPH) 4e-05 M, concentration(2-Oxoglutarate) 0.0008 M, concentration(NH3) 0.05 M, kcat/Km(NADPH) 2.787e+06 M^-1 s^-1, concentration(NADPH) 2e-06 to 0.0001 M, kcat 111.7 s^-1
  - L-Glutamate + NADP+ + H2O => NH3 + H+ + NADPH + 2-Oxoglutarate; rate law Michaelis-Menten; pH 7.6, 80 °C; Km(NADP+) 8e-05 M, kcat/Km(NADP+) 1.262e+06 M^-1 s^-1, concentration(L-Glutamate) 0.01 M, concentration(NADP+) 2e-05 to 0.0002 M, kcat 101.7 s^-1